Organism: Salmonella heidelberg (strain SL476)

Sub-pathway: L-tryptophan from chorismate
Step 5 of 5: Tryptophan synthase alpha chain, gene trpA (SeHA_C1917), UniProt B4TJK9, EC 4.2.1.20
  (1S,2R)-1-C-(indol-3-yl)glycerol 3-phosphate + L-serine = D-glyceraldehyde 3-phosphate + L-tryptophan + H2O [RHEA:10532]
  Function: The alpha subunit is responsible for the aldol cleavage of indoleglycerol phosphate to indole and glyceraldehyde 3-phosphate.
  Evidence for the pathway: by sequence model
Step 5 of 5: Tryptophan synthase beta chain, gene trpB (SeHA_C1916), UniProt B4TJK8, EC 4.2.1.20
  (1S,2R)-1-C-(indol-3-yl)glycerol 3-phosphate + L-serine = D-glyceraldehyde 3-phosphate + L-tryptophan + H2O [RHEA:10532]
  Cofactors: pyridoxal 5'-phosphate
  Evidence for the pathway: by sequence model

Pathway: L-tryptophan biosynthesis (amino-acid biosynthesis) in Salmonella heidelberg (strain SL476).
